EP300 (EP300 lysine acetyltransferase) (part 3 of 3)
Homo sapiens, OmniPath curated transcription factor targets

Targets, with the resources that list them, continued:
- POLDIP3: ENCODE-proximal
- POLG: ENCODE-proximal
- POLR1G: ENCODE-proximal
- POLR2B: ENCODE-distal
- POLR2J3: ENCODE-distal
- POLR2L: ENCODE-proximal
- POLR3E: ENCODE-proximal
- POR: ENCODE-proximal
- PORCN: ENCODE-distal
- POSTN: ENCODE-distal
- POU2AF1: ENCODE-distal
- POU2F2: ENCODE-distal
- PPARG: ENCODE-proximal
- PPDPF: ENCODE-distal
- PPDPFL: ENCODE-distal
- PPFIA4: ENCODE-distal
- PPFIBP2: ENCODE-distal
- PPIL2: ENCODE-proximal
- PPIP5K2: ENCODE-distal
- PPM1B: ENCODE-distal
- PPM1D: ENCODE-distal
- PPP1R10: ENCODE-proximal
- PPP1R13B: ENCODE-distal
- PPP1R13L: ENCODE-distal, ENCODE-proximal
- PPP1R15B: ENCODE-proximal
- PPP1R3E: ENCODE-proximal
- PPP1R8: ENCODE-distal
- PPP2CA: ENCODE-distal
- PPP2R5C: ENCODE-distal
- PPP5C: ENCODE-distal
- PRAME: ENCODE-distal, ENCODE-proximal
- PRDM10-DT: ENCODE-proximal
- PRDX2: ENCODE-proximal
- PRG4: ENCODE-distal
- PRKACA: ENCODE-distal
- PRKAR2B: ENCODE-distal
- PRKCB: ENCODE-distal
- PRKCI: ENCODE-proximal
- PRM1: ENCODE-proximal
- PRM2: ENCODE-proximal
- PRM3: ENCODE-proximal
- PRMT1: ENCODE-distal
- PRMT5: ENCODE-proximal
- PRNP: ENCODE-distal
- PRODH: ENCODE-distal
- PRODH2: ENCODE-distal
- PROKR1: ENCODE-distal
- PROM2: ENCODE-distal
- PRPSAP1: ENCODE-distal
- PRR15L: ENCODE-distal
- PRR16: ENCODE-distal
- PRR19: ENCODE-proximal
- PRR5L: ENCODE-proximal
- PRRC1: ENCODE-distal
- PRRT2: ENCODE-distal
- PRRX1 (paired related homeobox 1): ENCODE-distal
- PRSS21: ENCODE-distal
- PRSS23: ENCODE-proximal
- PRUNE2: ENCODE-distal
- PSG1: ENCODE-distal
- PSG5: ENCODE-distal
- PSG6: ENCODE-distal
- PSIP1: ENCODE-proximal
- PSMB9: ENCODE-distal
- PSMD1: ENCODE-proximal
- PSME1: ENCODE-distal
- PSME2: ENCODE-proximal
- PSME4: ENCODE-distal
- PSTPIP1: ENCODE-distal
- PTDSS1: ENCODE-proximal
- PTGDS: ENCODE-distal
- PTGIR: ENCODE-distal
- PTGR1: ENCODE-distal
- PTGS1: ENCODE-distal
- PTGS2: CollecTRI, TRRUST; PMID 12057991, 12471036, 17237818, 17395887
- PTHLH: ENCODE-distal
- PTK2: ENCODE-distal
- PTMA: ENCODE-distal
- PTOV1: ENCODE-proximal
- PTP4A1: ENCODE-proximal
- PTP4A2: ENCODE-proximal
- PTP4A3: ENCODE-distal
- PTPN22: ENCODE-distal
- PTPN4: ENCODE-distal
- PTPN6: ENCODE-distal
- PTPN7: ENCODE-distal
- PTPRB: ENCODE-distal
- PTPRC: ENCODE-distal
- PTPRE: ENCODE-distal
- PTPRQ: ENCODE-distal
- PTPRS: ENCODE-distal
- PUS10: ENCODE-distal
- PVR: ENCODE-distal
- PYDC1: ENCODE-distal
- PYGL (glycogen phosphorylase L): ENCODE-distal
- PYM1: ENCODE-distal
- QKI: ENCODE-distal
- QPRT: ENCODE-distal
- QRFP (pyroglutamylated RFamide peptide): ENCODE-proximal
- QSOX1: ENCODE-distal
- RAB11A: ENCODE-proximal
- RAB11FIP4: ENCODE-distal
- RAB17: ENCODE-proximal
- RAB34 (RAB34, member RAS oncogene family): ENCODE-distal
- RAB36 (RAB36, member RAS oncogene family): ENCODE-proximal
- RAB38: ENCODE-distal
- RAB3GAP2: ENCODE-distal
- RAB3IL1: ENCODE-distal
- RAB8B: ENCODE-distal
- RAD51: CollecTRI, TRRUST; PMID 23285190
- RAD51B: ENCODE-distal
- RAET1E: ENCODE-distal
- RAET1G: ENCODE-distal
- RAET1L: ENCODE-distal
- RAI14 (retinoic acid induced 14): ENCODE-distal
- RALY: ENCODE-proximal
- RAMP2: ENCODE-distal
- RAPGEF1: ENCODE-distal
- RAPGEF2: ENCODE-distal
- RARA: ENCODE-proximal
- RARB: CollecTRI, ENCODE-proximal, GOA; PMID 17641689
- RARG: ENCODE-distal
- RASAL3 (RAS protein activator like 3): ENCODE-distal
- RASGRP1 (RAS guanyl releasing protein 1): ENCODE-distal
- RASSF2: ENCODE-distal
- RASSF4: ENCODE-distal
- RBCK1: ENCODE-proximal
- RBM39: ENCODE-proximal
- RBMS1: ENCODE-distal
- RBMS3: ENCODE-distal
- RBPJ (recombination signal binding protein for immunoglobulin kappa J region): ENCODE-distal
- RBPMS: ENCODE-distal
- RCL1: ENCODE-distal
- RCN3: ENCODE-distal
- RDH5: ENCODE-distal
- RDX: ENCODE-distal
- RECQL5: ENCODE-distal
- REDIC1: ENCODE-distal
- RELA: CollecTRI, TRRUST; PMID 21146504
- RFPL4B: ENCODE-distal
- RFXANK: ENCODE-distal
- RGS1: ENCODE-distal
- RGS13: ENCODE-distal
- RGS3: ENCODE-distal
- RHAG: ENCODE-distal
- RHBDD3: ENCODE-proximal
- RHBDF1: ENCODE-distal
- RHBG: ENCODE-distal
- RHCG: ENCODE-distal
- RHD: ENCODE-distal
- RHOBTB2: ENCODE-proximal
- RHOH: ENCODE-distal
- RHOXF2: ENCODE-distal
- RHOXF2B: ENCODE-distal
- RIF1 (replication timing regulatory factor 1): ENCODE-distal
- RIOK2: ENCODE-proximal
- RIPOR2: ENCODE-distal
- RIPOR3: ENCODE-distal
- RMI2: ENCODE-distal
- RNASE1: ENCODE-distal
- RNASE4: ENCODE-distal, ENCODE-proximal
- RNASEH2A (ribonuclease H2 subunit A): ENCODE-distal
- RNASEK: ENCODE-proximal
- RNASET2: ENCODE-distal
- RND1: ENCODE-distal
- RND2: ENCODE-distal
- RND3 (Rho family GTPase 3): ENCODE-distal, ENCODE-proximal
- RNF182: ENCODE-distal
- RNF217 (ring finger protein 217): ENCODE-distal
- RNF8: ENCODE-distal
- RO60 (Ro60, Y RNA binding protein): ENCODE-distal
- ROCK2: ENCODE-proximal
- RORB: ENCODE-distal
- RPL12: ENCODE-distal
- RPL13A: ENCODE-distal
- RPL15: ENCODE-distal
- RPL18A: ENCODE-distal
- RPL19: ENCODE-proximal
- RPL22: ENCODE-proximal
- RPL23A: ENCODE-distal
- RPL32: ENCODE-distal
- RPL35: ENCODE-distal, ENCODE-proximal
- RPS29: ENCODE-proximal
- RPS4X: ENCODE-distal
- RPS6KB1: ENCODE-distal
- RRAGD: ENCODE-distal
- RS1: CollecTRI, TRRUST; PMID 18927113
- RSPH14: ENCODE-proximal
- RTBDN: ENCODE-distal
- RTL10: ENCODE-distal
- RTN2: ENCODE-distal
- RTN3: ENCODE-proximal
- RUBCNL: ENCODE-distal
- RUNX3: ENCODE-distal
- RYR1: ENCODE-distal
- S100A10 (S100 calcium binding protein A10): ENCODE-proximal
- S100A11: ENCODE-distal
- S100A4: CollecTRI, TRRUST; PMID 17143014
- SACM1L: ENCODE-proximal
- SAGE1: ENCODE-distal
- SALL4 (spalt like transcription factor 4): ENCODE-proximal
- SAMD9L: ENCODE-distal
- SAMSN1 (SAM domain, SH3 domain and nuclear localization signals 1): ENCODE-distal
- SASH1 (SAM and SH3 domain containing 1): ENCODE-proximal
- SASH3: ENCODE-distal
- SAT1 (spermidine/spermine N1-acetyltransferase 1): ENCODE-distal
- SAXO6: ENCODE-distal
- SBK1: ENCODE-distal
- SBSN: ENCODE-distal
- SCAND3: ENCODE-distal
- SCAP: ENCODE-distal
- SCARF1: ENCODE-distal
- SCEL (sciellin): ENCODE-distal
- SCG3 (secretogranin III): ENCODE-distal
- SCIMP: ENCODE-distal
- SCLY: ENCODE-distal
- SCN5A: ENCODE-distal
- SCN8A: ENCODE-distal
- SDC2: ENCODE-distal
- SDE2: ENCODE-distal
- SDF2L1: ENCODE-proximal
- SDR42E1: ENCODE-distal
- SEC16A: ENCODE-distal
- SEC22B: ENCODE-proximal
- SEC22C: ENCODE-distal
- SEC31A: ENCODE-distal
- SEC61A1: ENCODE-distal
- SELENOP (selenoprotein P): ENCODE-distal
- SELENOW: ENCODE-proximal
- SELL: ENCODE-distal
- SELPLG (selectin P ligand): ENCODE-distal
- SEMA3C: ENCODE-distal
- SEMA6C: ENCODE-distal
- SEMA7A (semaphorin 7A (JohnMiltonHagen blood group)): ENCODE-distal
- SEPHS2: ENCODE-distal
- SEPTIN9: ENCODE-proximal
- SERHL2: ENCODE-distal
- SERINC2: ENCODE-distal
- SERPINA1: ENCODE-distal, ENCODE-proximal
- SERPINA10: ENCODE-distal
- SERPINA11: ENCODE-distal, ENCODE-proximal
- SERPINA3: ENCODE-distal
- SERPINA4: ENCODE-distal
- SERPINA5: ENCODE-distal
- SERPINA6: ENCODE-distal
- SERPINB10: ENCODE-distal
- SERPINB13: ENCODE-distal
- SERPINB2: ENCODE-distal, ENCODE-proximal
- SERPINB3: ENCODE-distal
- SERPINB5: ENCODE-distal
- SERPINB7: ENCODE-distal
- SERPINC1: ENCODE-distal
- SERPIND1: ENCODE-distal, ENCODE-proximal
- SERPINE1: ENCODE-distal, ENCODE-proximal
- SERPINE2: ENCODE-distal
- SERPINH1: ENCODE-distal
- SETBP1: ENCODE-distal
- SEZ6L2: ENCODE-distal
- SFRP1: ENCODE-distal
- SFRP4: ENCODE-distal
- SFT2D1 (SFT2 domain containing 1): ENCODE-distal
- SGCA: ENCODE-distal
- SGK1: ENCODE-distal
- SGSH: ENCODE-distal
- SH2D1A: ENCODE-distal
- SH3BP1: ENCODE-distal
- SH3BP2: ENCODE-distal
- SH3RF2: ENCODE-distal
- SH3YL1: ENCODE-proximal
- SHD: ENCODE-distal
- SHF: ENCODE-proximal
- SHISA2: ENCODE-distal
- SHISA9: ENCODE-distal
- SHOX: ENCODE-distal
- SIM1: ENCODE-distal
- SIRAL2 (SIR2 antiphage like 2): ENCODE-distal
- SIRPA: ENCODE-distal
- SIRPB1: ENCODE-distal
- SIX1: ENCODE-distal
- SIX2: ENCODE-distal
- SKAP1 (src kinase associated phosphoprotein 1): ENCODE-distal
- SKP1: ENCODE-distal
- SLAMF1: ENCODE-distal
- SLAMF6: ENCODE-distal
- SLC13A3: ENCODE-distal
- SLC13A5: ENCODE-distal
- SLC16A13 (solute carrier family 16 member 13): ENCODE-distal
- SLC16A14: ENCODE-distal
- SLC16A3: ENCODE-distal, ENCODE-proximal
- SLC16A4: ENCODE-distal
- SLC17A9: ENCODE-distal
- SLC18A2: ENCODE-distal
- SLC25A29: ENCODE-distal
- SLC25A37: ENCODE-distal
- SLC27A2: ENCODE-distal
- SLC29A1: ENCODE-distal
- SLC2A4RG: ENCODE-distal, ENCODE-proximal
- SLC2A5: ENCODE-distal
- SLC35D4: ENCODE-distal
- SLC35E2A: ENCODE-proximal
- SLC38A10: ENCODE-distal
- SLC38A11: ENCODE-distal
- SLC39A4 (solute carrier family 39 member 4): ENCODE-distal
- SLC39A5: ENCODE-distal
- SLC39A6: ENCODE-distal
- SLC3A2: ENCODE-proximal
- SLC40A1 (solute carrier family 40 member 1): ENCODE-distal
- SLC43A3: ENCODE-distal
- SLC45A1: ENCODE-distal
- SLC45A2: ENCODE-distal
- SLC45A4: ENCODE-proximal
- SLC4A1: ENCODE-distal
- SLC4A8: ENCODE-distal
- SLC50A1: ENCODE-proximal
- SLC67A1: ENCODE-distal
- SLC6A14: ENCODE-distal
- SLC6A9 (solute carrier family 6 member 9): ENCODE-distal
- SLC75A1: ENCODE-distal
- SLC7A11: ENCODE-proximal
- SLC7A5P2: ENCODE-proximal
- SLC7A7: ENCODE-distal
- SLC7A8: ENCODE-distal
- SLC8A2: ENCODE-distal
- SLC9A1: ENCODE-distal
- SLC9A2: CollecTRI, TRRUST; PMID 11254504
- SLC9A7: ENCODE-distal
- SLPI: ENCODE-proximal
- SMAGP: ENCODE-distal
- SMAP2: ENCODE-distal
- SMARCC1 (SWI/SNF related BAF chromatin remodeling complex subunit C1): ENCODE-distal
- SMC3 (structural maintenance of chromosomes 3): ENCODE-proximal
- SMIM14: ENCODE-distal
- SMYD3: ENCODE-distal
- SNAI3: ENCODE-distal
- SNAP29: ENCODE-proximal
- SNHG12: ENCODE-proximal
- SNRNP200: ENCODE-distal
- SNTB1: ENCODE-proximal
- SNX10: ENCODE-distal
- SNX16: ENCODE-proximal
- SNX20: ENCODE-distal
- SNX6: ENCODE-distal
- SOAT2: ENCODE-distal
- SOCS1: ENCODE-distal
- SOCS2: ENCODE-distal
- SOD3: ENCODE-distal
- SOHLH2: ENCODE-distal
- SORBS2: ENCODE-proximal
- SORT1 (sortilin 1): ENCODE-distal
- SOX15: ENCODE-distal
- SOX17: ENCODE-distal
- SOX8: ENCODE-distal
- SP140: ENCODE-distal
- SP5: ENCODE-distal, ENCODE-proximal
- SPAG6 (sperm associated antigen 6): ENCODE-distal
- SPAG9: ENCODE-distal
- SPATA13: ENCODE-distal
- SPDL1: ENCODE-distal
- SPHK1: CollecTRI, ENCODE-distal, ENCODE-proximal, IntAct; PMID 24759103
- SPI1: ENCODE-distal
- SPIB: ENCODE-distal
- SPINK5: ENCODE-distal
- SPINK6: ENCODE-distal
- SPN: ENCODE-distal
- SPNS2: ENCODE-distal
- SPRR1B: ENCODE-distal
- SPSB3: ENCODE-distal
- SPTSSB: ENCODE-distal
- SRC: ENCODE-proximal
- SRCAP: ENCODE-distal
- SRL: ENCODE-distal
- SRPX: ENCODE-distal
- SRRM1: ENCODE-distal
- SS18: ENCODE-proximal
- SSBP2: ENCODE-proximal
- SSUH2: ENCODE-distal
- ST3GAL1: ENCODE-distal
- ST6GAL1: ENCODE-distal
- ST6GALNAC1: ENCODE-distal
- ST6GALNAC2: ENCODE-distal
- ST8SIA2: ENCODE-distal
- STAC3: ENCODE-distal
- STAG2: ENCODE-distal
- STAP1: ENCODE-distal
- STAR: ENCODE-distal
- STARD13: ENCODE-distal
- STAT1: ENCODE-proximal
- STAT3 (signal transducer and activator of transcription 3): ENCODE-proximal
- STAT5A: ENCODE-distal
- STAT5B: ENCODE-distal
- STC2: ENCODE-distal
- STIM1: ENCODE-distal
- STRIP2 (striatin interacting protein 2): ENCODE-distal
- STRN3: ENCODE-proximal
- STX5: ENCODE-proximal
- STYXL2: ENCODE-distal
- SUB1: ENCODE-distal
- SULF1: ENCODE-distal
- SULF2: ENCODE-distal
- SULT1A1: ENCODE-distal
- SULT1A2: ENCODE-distal
- SULT1A3: ENCODE-distal
- SULT1A4: ENCODE-distal
- SULT1B1: ENCODE-distal
- SULT1E1: ENCODE-distal
- SULT2A1: ENCODE-distal
- SULT2B1: ENCODE-distal
- SUN5: ENCODE-proximal
- SUPT20H: ENCODE-distal
- SUSD3: ENCODE-distal
- SYCP2: ENCODE-distal
- SYN1: ENCODE-distal
- SYNJ2: ENCODE-proximal
- SYP: ENCODE-proximal
- SYT1 (synaptotagmin 1): ENCODE-distal
- SYT8: ENCODE-distal
- SYVN1: ENCODE-distal, ENCODE-proximal
- TACC1: ENCODE-distal
- TACC2: ENCODE-proximal
- TACSTD2: ENCODE-distal
- TADA3: ENCODE-proximal
- TAF12: ENCODE-proximal
- TAF15: ENCODE-proximal
- TAF1C: ENCODE-distal
- TAGLN: ENCODE-distal
- TAMALIN: ENCODE-distal
- TAOK3: ENCODE-distal
- TARDBP: ENCODE-proximal
- TBC1D17: ENCODE-proximal
- TBC1D2: ENCODE-distal
- TBC1D2B: ENCODE-distal
- TBC1D8: ENCODE-distal
- TBCA: ENCODE-distal
- TBCK: ENCODE-distal
- TBL1XR1: ENCODE-proximal
- TBX15: ENCODE-distal
- TBX2: ENCODE-distal
- TBX20: ENCODE-distal
- TBX21: ENCODE-distal
- TBX4: ENCODE-distal
- TBX5: ENCODE-distal
- TBXAS1: CollecTRI, SIGNOR, TRRUST; PMID 14565864
- TCEA2 (transcription elongation factor A2): ENCODE-proximal
- TCF12: ENCODE-distal
- TCF3: ENCODE-distal
- TCF7L1 (transcription factor 7 like 1): ENCODE-distal
- TCIM: ENCODE-proximal
- TCP11L2: ENCODE-proximal
- TDRD1: ENCODE-distal
- TDRP: ENCODE-distal
- TEAD1: ENCODE-proximal
- TECPR1: ENCODE-distal
- TEK: ENCODE-distal
- TEPSIN: ENCODE-distal
- TERF2: ENCODE-distal
- TES: ENCODE-proximal
- TESC: ENCODE-distal
- TESPA1: ENCODE-distal
- TEX15: ENCODE-distal
- TF: ENCODE-proximal
- TFAP2A: ENCODE-proximal
- TFAP2C: ENCODE-distal
- TFF1: ENCODE-distal
- TFF3: ENCODE-distal
- TFPI: ENCODE-distal
- TFPI2: ENCODE-distal
- TGFBI (transforming growth factor beta induced): ENCODE-distal, ENCODE-proximal
- TGFBR2: ENCODE-proximal
- TGM1: ENCODE-distal
- TGM5: ENCODE-distal
- THBD: CollecTRI, TRRUST; PMID 15677570
- THBS1: ENCODE-distal
- THBS2: ENCODE-distal
- THSD4: ENCODE-distal
- THY1: ENCODE-distal
- TIA1: ENCODE-proximal
- TINAGL1: ENCODE-distal
- TINF2: ENCODE-proximal
- TIPE1: ENCODE-distal
- TKFC: ENCODE-distal
- TKTL1: ENCODE-distal
- TLCD3B: ENCODE-distal
- TLE4: ENCODE-distal
- TLK1: ENCODE-distal
- TLK2: ENCODE-distal
- TLR1: ENCODE-distal
- TLR10: ENCODE-distal
- TLR4 (toll like receptor 4): ENCODE-distal
- TLR6: ENCODE-distal
- TLR7: ENCODE-distal
- TM4SF1: ENCODE-proximal
- TM4SF18: ENCODE-distal
- TM4SF5: ENCODE-distal
- TMC8: ENCODE-distal
- TMED6: ENCODE-distal
- TMEFF2 (transmembrane protein with EGF like and two follistatin like domains 2): ENCODE-distal
- TMEM119: ENCODE-distal
- TMEM121B: ENCODE-distal
- TMEM126B: ENCODE-distal
- TMEM150C: ENCODE-distal
- TMEM154: ENCODE-distal
- TMEM156: ENCODE-distal
- TMEM164: ENCODE-distal
- TMEM212: ENCODE-proximal
- TMEM214: ENCODE-distal
- TMEM216: ENCODE-proximal
- TMEM233: ENCODE-distal
- TMEM258: ENCODE-distal
- TMEM259 (transmembrane protein 259): ENCODE-proximal
- TMEM37: ENCODE-proximal
- TMEM40: ENCODE-distal
- TMEM44: ENCODE-distal
- TMEM45B: ENCODE-distal
- TMEM52B: ENCODE-proximal
- TMEM59: ENCODE-distal
- TMT1B: ENCODE-distal
- TNFAIP6: ENCODE-distal
- TNFRSF13B: ENCODE-distal
- TNFRSF13C: ENCODE-distal
- TNFRSF17: ENCODE-distal
- TNFRSF19: ENCODE-proximal
- TNFRSF1A: ENCODE-distal
- TNFRSF9: ENCODE-distal
- TNFSF11: ENCODE-distal
- TNFSF13B: ENCODE-distal
- TNFSF18: ENCODE-distal
- TNFSF4: ENCODE-distal
- TNNC1: ENCODE-distal
- TNNC2: ENCODE-distal
- TNNI1 (troponin I1, slow skeletal type): ENCODE-distal
- TNNI3: ENCODE-distal
- TNNT2: ENCODE-distal
- TNNT3: ENCODE-distal
- TNPO1: ENCODE-distal
- TNRC18: ENCODE-proximal
- TNS4: ENCODE-distal
- TOMM40L: ENCODE-proximal
- TOMM7 (translocase of outer mitochondrial membrane 7): ENCODE-distal
- TOP3B: ENCODE-proximal
- TP53: ENCODE-proximal
- TP53AIP1: ENCODE-distal
- TP53BP2: ENCODE-distal
- TP63: ENCODE-distal
- TP73: CollecTRI, TRRUST; PMID 11115495
- TPD52L1: ENCODE-distal
- TPM1: ENCODE-distal
- TPST1: ENCODE-distal
- TPT1: ENCODE-distal
- TRA2A: ENCODE-distal
- TRAF3: ENCODE-distal
- TRAF3IP2: ENCODE-distal
- TRAF3IP3: ENCODE-distal
- TRAF4: ENCODE-distal, ENCODE-proximal
- TRAK1: ENCODE-distal
- TRAPPC6B: ENCODE-proximal
- TRIB3: ENCODE-proximal
- TRIM22: CollecTRI, TRRUST; PMID 23670564
- TRIM25: ENCODE-proximal
- TRIM29: ENCODE-distal
- TRIM37: ENCODE-distal
- TRIM41: ENCODE-proximal
- TRIM50: ENCODE-distal
- TRIM55 (tripartite motif containing 55): ENCODE-distal
- TRIM69: ENCODE-distal
- TRIM7: ENCODE-proximal
- TRIM72 (tripartite motif containing 72): ENCODE-distal
- TRIM73: ENCODE-distal
- TRMT1L: ENCODE-distal
- TSC2: ENCODE-distal
- TSNAX (translin associated factor X): ENCODE-distal
- TSPAN1: ENCODE-distal
- TSPAN4 (tetraspanin 4): ENCODE-proximal
- TSPAN8: ENCODE-distal
- TSPO: ENCODE-distal
- TSPOAP1: ENCODE-distal, ENCODE-proximal
- TTC28: ENCODE-proximal
- TTC39B: ENCODE-distal
- TTC8: ENCODE-distal
- TTI2: ENCODE-proximal
- TTR (transthyretin): ENCODE-distal
- TUBA1A: ENCODE-distal
- TUBB1: ENCODE-distal
- TUBB3: ENCODE-distal
- TUBB4A: ENCODE-distal
- TUBGCP2: ENCODE-distal
- TUFT1: ENCODE-distal, ENCODE-proximal
- TXNIP (thioredoxin interacting protein): ENCODE-proximal
- TXNRD1: ENCODE-proximal
- TXNRD2: ENCODE-distal
- UACA: ENCODE-distal
- UBAC1: ENCODE-distal
- UBALD2: ENCODE-distal
- UBAP2: ENCODE-distal
- UBAP2L: ENCODE-distal
- UBASH3A: ENCODE-distal
- UBB: ENCODE-proximal
- UBC: ENCODE-proximal
- UBE2B: ENCODE-proximal
- UBE2C: ENCODE-distal
- UBE2E3: ENCODE-distal
- UBE2Z: ENCODE-distal
- UBR4: ENCODE-distal
- UCHL1: ENCODE-proximal
- UFD1: ENCODE-distal, ENCODE-proximal
- UFSP2: ENCODE-proximal
- UGT1A6: ENCODE-distal
- UGT2B10: ENCODE-proximal
- UGT2B7: ENCODE-proximal
- ULK4: ENCODE-proximal
- UNC13A: ENCODE-distal
- UNC45B (unc-45 myosin chaperone B): ENCODE-proximal
- UPK1B: ENCODE-distal
- UPK3BL1: ENCODE-distal
- UQCRC2: ENCODE-proximal
- UQCRH: ENCODE-proximal
- UROS: ENCODE-proximal
- USP15: ENCODE-proximal
- USP20: ENCODE-distal
- USP44: ENCODE-distal
- USP53 (ubiquitin specific peptidase 53): ENCODE-distal
- USP9X: ENCODE-distal
- UTP18: ENCODE-proximal
- UTS2R: ENCODE-distal
- VAMP5: ENCODE-proximal
- VANGL2: ENCODE-proximal
- VARS1: ENCODE-distal
- VASP: ENCODE-distal
- VAT1L: ENCODE-distal
- VAV1: ENCODE-distal
- VCAM1: CollecTRI, TRRUST; PMID 19281832
- VCX: ENCODE-distal
- VCX3B: ENCODE-distal
- VEGFA: CollecTRI, ENCODE-distal, TRRUST; PMID 22789427
- VGLL1: ENCODE-distal
- VIM: ENCODE-distal
- VIT: ENCODE-distal
- VNN2: ENCODE-distal
- VRTN: ENCODE-distal
- VTN: ENCODE-proximal
- VWDE: ENCODE-distal
- WASL: ENCODE-proximal
- WDR11: ENCODE-distal
- WDR54: ENCODE-distal
- WDR74: ENCODE-proximal
- WDTC1: ENCODE-distal
- WFDC1 (WAP four-disulfide core domain 1): ENCODE-distal
- WIPF1: ENCODE-distal
- WNT7A: ENCODE-distal
- WRAP53: ENCODE-proximal
- WSB2: ENCODE-distal
- WT1: CollecTRI, TRRUST; PMID 15752709, 18064385
- WWC2: ENCODE-distal
- XCL1: ENCODE-distal
- XCL2: ENCODE-distal
- XDH: ENCODE-distal
- XG: ENCODE-distal
- XIRP1: ENCODE-distal
- XPO4: ENCODE-distal
- YARS1: ENCODE-distal
- YDJC: ENCODE-proximal
- YES1: ENCODE-distal
- YIPF3: ENCODE-distal
- YJEFN3: ENCODE-distal
- YPEL1: ENCODE-proximal
- YPEL2: ENCODE-distal
- YWHAE: ENCODE-distal
- YY1: CollecTRI, TRRUST; PMID 11486036
- ZBED2 (zinc finger BED-type containing 2): ENCODE-distal
- ZBP1: ENCODE-distal
- ZBTB24: ENCODE-distal
- ZBTB32: ENCODE-distal
- ZBTB35: ENCODE-distal
- ZBTB37: ENCODE-proximal
- ZBTB38: ENCODE-distal
- ZBTB4: ENCODE-proximal
- ZC3H12D: ENCODE-distal
- ZC3H7A: ENCODE-distal
- ZCCHC7: ENCODE-distal
- ZDHHC22: ENCODE-distal
- ZEB1: CollecTRI, ENCODE-distal, TRRUST; PMID 16804902
- ZFAND1: ENCODE-distal
- ZFAND3: ENCODE-proximal
- ZFP36L2: ENCODE-distal
- ZFR: ENCODE-distal
- ZHX2 (zinc fingers and homeoboxes 2): ENCODE-distal
- ZIM2 (zinc finger imprinted 2): ENCODE-distal
- ZKSCAN2: ENCODE-distal
- ZMYM2 (zinc finger MYM-type containing 2): ENCODE-distal
- ZMYND8: ENCODE-distal, ENCODE-proximal
- ZNF175: ENCODE-distal
- ZNF184 (zinc finger protein 184): ENCODE-proximal
- ZNF217: ENCODE-proximal
- ZNF225: ENCODE-distal
- ZNF257: ENCODE-distal
- ZNF280A: ENCODE-proximal
- ZNF280B (zinc finger protein 280B): ENCODE-proximal
- ZNF280D: ENCODE-distal
- ZNF300 (zinc finger protein 300): ENCODE-proximal
- ZNF341: ENCODE-proximal
- ZNF365: ENCODE-distal
- ZNF460: ENCODE-distal
- ZNF483: ENCODE-distal
- ZNF521: ENCODE-distal
- ZNF587: ENCODE-distal
- ZNF595: ENCODE-distal, ENCODE-proximal
- ZNF608: ENCODE-distal
- ZNF710: ENCODE-distal
- ZNF718: ENCODE-proximal
- ZNF74 (zinc finger protein 74): ENCODE-proximal
- ZNF750 (zinc finger protein 750): ENCODE-distal
- ZNF793: ENCODE-distal
- ZNF805: ENCODE-distal
- ZNF827: ENCODE-distal
- ZSCAN10: ENCODE-distal
